One subsystem of iEC55989_1330, a genome-scale metabolic model of Escherichia coli 55989: 4 reactions and 1 gene.

1. E. coli biomass objective function (iJO1366) - WT - with 53.95 GAM estimate
   0.000223 10-Formyltetrahydrofolate [cytosol] + 0.000223 2-Demethylmenaquinol 8 [cytosol] + 2.5e-05 [2Fe-2S] iron-sulfur cluster [cytosol] + 0.000248 [4Fe-4S] iron-sulfur cluster [cytosol] + 0.000223 5-Methyltetrahydrofolate [cytosol] + 0.000279 Acetyl-CoA [cytosol] + 0.000223 Adenosylcobalamin [cytosol] + 0.499149 L-Alanine [cytosol] + 0.000223 S-Adenosyl-L-methionine [cytosol] + 0.28742 L-Arginine [cytosol] + 0.234232 L-Asparagine [cytosol] + 0.234232 L-Aspartate [cytosol] + 54.12 ATP [cytosol] + 0.000116 Bis-molybdopterin guanine dinucleotide [cytosol] + 2e-06 Biotin [cytosol] + 0.004952 Calcium [cytosol] + 0.000223 Chorismate [cytosol] + 0.004952 Chloride [cytosol] + 0.002944 Cardiolipin (tetrahexadecanoyl, n-C16:0) [periplasm] + 0.00229 Cardiolipin (tetrahexadec-9-enoyl, n-C16:1) [periplasm] + 0.00118 Cardiolipin (tetraoctadec-11-enoyl, n-C18:1) [periplasm] + 0.000168 CoA [cytosol] + 2.4e-05 Co2+ [cytosol] + 0.008151 Core oligosaccharide lipid A [extracellular space] + 0.129799 CTP [cytosol] + 0.000674 Copper [cytosol] + 0.088988 L-Cysteine [cytosol] + 0.024805 DATP [cytosol] + 0.025612 DCTP [cytosol] + 0.025612 DGTP [cytosol] + 0.024805 DTTP [cytosol] + 0.000223 Enterochelin [cytosol] + 0.000223 FAD [cytosol] + 0.006388 Fe2+ [cytosol] + 0.007428 Iron (Fe3+) [cytosol] + 0.255712 L-Glutamine [cytosol] + 0.255712 L-Glutamate [cytosol] + 0.595297 Glycine [cytosol] + 0.154187 Glycogen [cytosol] + 0.000223 Reduced glutathione [cytosol] + 0.209121 GTP [cytosol] + 48.7529 H2O [cytosol] + 0.000223 Heme O [cytosol] + 0.092056 L-Histidine [cytosol] + 0.282306 L-Isoleucine [cytosol] + 0.18569 Potassium [cytosol] + 0.437778 L-Leucine [cytosol] + 3e-06 Lipoate (protein bound) [cytosol] + 0.333448 L-Lysine [cytosol] + 3.1e-05 Malonyl CoA [cytosol] + 0.149336 L-Methionine [cytosol] + 0.008253 Magnesium [cytosol] + 0.000223 5,10-Methylenetetrahydrofolate [cytosol] + 0.000658 Manganese [cytosol] + 7e-06 Molybdate [cytosol] + 7e-06 Molybdopterin cytosine dinucleotide [cytosol] + 7e-06 Molybdopterin guanine dinucleotide [cytosol] + 0.000223 Menaquinol 8 [cytosol] + 0.001345 Two linked disacharide tripeptide murein units (uncrosslinked, middle of chain) [periplasm] + 0.000605 Two disacharide linked murein units, tripeptide crosslinked tetrapeptide (A2pm->D-ala) (middle of chain) [periplasm] + 0.005381 Two linked disacharide tetrapeptide murein units (uncrosslinked, middle of chain) [periplasm] + 0.005448 Two disacharide linked murein units, tetrapeptide corsslinked tetrapeptide (A2pm->D-ala) (middle of chain) [periplasm] + 0.000673 Three disacharide linked murein units (tetrapeptide crosslinked tetrapeptide (A2pm->D-ala) & tetrapeptide corsslinked tetrapeptide (A2pm->D-ala)) (middle of chain) [periplasm] + 0.001787 NAD+ [cytosol] + 4.5e-05 NADH [cytosol] + 0.000112 NADP+ [cytosol] + 0.000335 NADPH [cytosol] + 0.012379 Ammonium [cytosol] + 0.000307 Nickel [cytosol] + 0.012366 Phosphatidylethanolamine (dihexadecanoyl, n-C16:0) [cytosol] + 0.031798 Phosphatidylethanolamine (dihexadecanoyl, n-C16:0) [periplasm] + 0.009618 Phosphatidylethanolamine (dihexadec-9enoyl, n-C16:1) [cytosol] + 0.024732 Phosphatidylethanolamine (dihexadec-9enoyl, n-C16:1) [periplasm] + 0.004957 Phosphatidylethanolamine (dioctadec-11-enoyl, n-C18:1) [cytosol] + 0.012747 Phosphatidylethanolamine (dioctadec-11-enoyl, n-C18:1) [periplasm] + 0.005707 Phosphatidylglycerol (dihexadecanoyl, n-C16:0) [cytosol] + 0.004892 Phosphatidylglycerol (dihexadecanoyl, n-C16:0) [periplasm] + 0.004439 Phosphatidylglycerol (dihexadec-9-enoyl, n-C16:1) [cytosol] + 0.003805 Phosphatidylglycerol (dihexadec-9-enoyl, n-C16:1) [periplasm] + 0.002288 Phosphatidylglycerol (dioctadec-11-enoyl, n-C18:1) [cytosol] + 0.001961 Phosphatidylglycerol (dioctadec-11-enoyl, n-C18:1) [periplasm] + 0.180021 L-Phenylalanine [cytosol] + 0.000223 Protoheme [cytosol] + 0.214798 L-Proline [cytosol] + 0.03327 Putrescine [cytosol] + 0.000223 Pyridoxal 5'-phosphate [cytosol] + 0.000223 Ubiquinol-8 [cytosol] + 0.000223 Riboflavin [cytosol] + 0.209684 L-Serine [cytosol] + 0.000223 Siroheme [cytosol] + 0.004126 Sulfate [cytosol] + 0.006744 Spermidine [cytosol] + 9.8e-05 Succinyl-CoA [cytosol] + 0.000223 5,6,7,8-Tetrahydrofolate [cytosol] + 0.000223 Thiamine diphosphate [cytosol] + 0.246506 L-Threonine [cytosol] + 0.055234 L-Tryptophan [cytosol] + 0.133993 L-Tyrosine [cytosol] + 5.5e-05 Undecaprenyl diphosphate [cytosol] + 0.140101 UTP [cytosol] + 0.411184 L-Valine [cytosol] + 0.000324 Zinc [cytosol] → 53.95 ADP [cytosol] + 53.95 H+ [cytosol] + 53.9459 Phosphate [cytosol] + 0.749831 Diphosphate [cytosol]

2. E. coli biomass objective function (iJO1366) - core - with 53.95 GAM estimate
   0.000223 10-Formyltetrahydrofolate [cytosol] + 2.6e-05 [2Fe-2S] iron-sulfur cluster [cytosol] + 0.000223 2-Octaprenyl-6-hydroxyphenol [cytosol] + 0.00026 [4Fe-4S] iron-sulfur cluster [cytosol] + 0.513689 L-Alanine [cytosol] + 0.000223 S-Adenosyl-L-methionine [cytosol] + 0.295792 L-Arginine [cytosol] + 0.241055 L-Asparagine [cytosol] + 0.241055 L-Aspartate [cytosol] + 54.1248 ATP [cytosol] + 0.000122 Bis-molybdopterin guanine dinucleotide [cytosol] + 2e-06 Biotin [cytosol] + 0.005205 Calcium [cytosol] + 0.005205 Chloride [cytosol] + 0.000576 CoA [cytosol] + 2.5e-05 Co2+ [cytosol] + 0.133508 CTP [cytosol] + 0.000709 Copper [cytosol] + 0.09158 L-Cysteine [cytosol] + 0.026166 DATP [cytosol] + 0.027017 DCTP [cytosol] + 0.027017 DGTP [cytosol] + 0.026166 DTTP [cytosol] + 0.000223 FAD [cytosol] + 0.006715 Fe2+ [cytosol] + 0.007808 Iron (Fe3+) [cytosol] + 0.26316 L-Glutamine [cytosol] + 0.26316 L-Glutamate [cytosol] + 0.612638 Glycine [cytosol] + 0.215096 GTP [cytosol] + 48.6015 H2O [cytosol] + 0.094738 L-Histidine [cytosol] + 0.290529 L-Isoleucine [cytosol] + 0.195193 Potassium [cytosol] + 0.019456 KDO(2)-lipid IV(A) [extracellular space] + 0.450531 L-Leucine [cytosol] + 0.343161 L-Lysine [cytosol] + 0.153686 L-Methionine [cytosol] + 0.008675 Magnesium [cytosol] + 0.000223 5,10-Methylenetetrahydrofolate [cytosol] + 0.000691 Manganese [cytosol] + 7e-06 Molybdate [cytosol] + 0.013894 Two disacharide linked murein units, pentapeptide crosslinked tetrapeptide (A2pm->D-ala) (middle of chain) [periplasm] + 0.001831 NAD+ [cytosol] + 0.000447 NADP+ [cytosol] + 0.013013 Ammonium [cytosol] + 0.000323 Nickel [cytosol] + 0.017868 Phosphatidylethanolamine (dihexadecanoyl, n-C16:0) [cytosol] + 0.045946 Phosphatidylethanolamine (dihexadecanoyl, n-C16:0) [periplasm] + 0.054154 Phosphatidylethanolamine (dihexadec-9enoyl, n-C16:1) [cytosol] + 0.02106 Phosphatidylethanolamine (dihexadec-9enoyl, n-C16:1) [periplasm] + 0.185265 L-Phenylalanine [cytosol] + 0.000223 Protoheme [cytosol] + 0.221055 L-Proline [cytosol] + 0.000223 Pyridoxal 5'-phosphate [cytosol] + 0.000223 Riboflavin [cytosol] + 0.215792 L-Serine [cytosol] + 0.000223 Siroheme [cytosol] + 0.004338 Sulfate [cytosol] + 0.000223 5,6,7,8-Tetrahydrofolate [cytosol] + 0.000223 Thiamine diphosphate [cytosol] + 0.253687 L-Threonine [cytosol] + 0.056843 L-Tryptophan [cytosol] + 0.137896 L-Tyrosine [cytosol] + 5.5e-05 Undecaprenyl diphosphate [cytosol] + 0.144104 UTP [cytosol] + 0.423162 L-Valine [cytosol] + 0.000341 Zinc [cytosol] → 53.95 ADP [cytosol] + 53.95 H+ [cytosol] + 53.9457 Phosphate [cytosol] + 0.773903 Diphosphate [cytosol]

3. ATP maintenance requirement, EC 3.6.1.5, 3.6.3.34, 3.6.3.20, 3.6.3.53, 3.6.3.8, 3.6.3.32, 3.6.4.12, 3.6.3.48, 3.6.3.40, 3.6.3.9, 3.6.3.23, 3.6.3.22, 3.6.3.54, 3.6.3.1, 3.6.1.8, 3.6.3.29, 3.6.3.17, 3.6.3.50, 3.6.3.39, 3.6.3.19, 3.6.3.4, 3.6.3.35, 3.6.3.16, 3.6.4.4, 3.6.3.37, 3.6.4.8, 3.6.3.31, 3.6.3.6, 3.6.4.5, 3.6.3.52, 3.6.3.2, 3.6.3.14, 3.6.3.51, 3.6.3.25, 3.6.3.38, 3.6.3.33, 3.6.3.43, 3.6.4.10, 3.6.4.13, 3.6.3.3, 3.6.3.10, 3.6.3.24, 3.6.3.44, 3.6.3.15, 3.6.3.5, 3.6.1.3, 3.6.1.15, 3.6.4.2, 3.6.4.3, 3.6.3.42, 3.6.3.11, 3.6.3.28, 3.6.3.30, 3.6.4.1, 3.6.4.11, 3.6.3.47, 3.6.4.6, 3.6.3.36, 3.6.3.21, 3.6.3.12, 3.6.3.18, 3.6.3.26, 3.6.3.27, 3.6.3.7, 3.6.4.9, 3.6.4.7, 3.6.3.46, 3.6.3.41, 3.6.3.49
   ATP + H2O → ADP + H+ + Phosphate  (cytosol)

4. Nucleoside-triphosphatase (ATP), EC 3.6.1.5, 3.6.3.34, 3.6.3.20, 3.6.3.53, 3.6.3.8, 3.6.3.32, 3.6.4.12, 3.6.3.48, 3.6.3.40, 3.6.3.9, 3.6.3.23, 3.6.3.22, 3.6.3.54, 3.6.3.1, 3.6.1.8, 3.6.3.29, 3.6.3.17, 3.6.3.50, 3.6.3.39, 3.6.3.19, 3.6.3.4, 3.6.3.35, 3.6.3.16, 3.6.4.4, 3.6.3.37, 3.6.4.8, 3.6.3.31, 3.6.3.6, 3.6.4.5, 3.6.3.52, 3.6.3.2, 3.6.3.14, 3.6.3.51, 3.6.3.25, 3.6.3.38, 3.6.3.33, 3.6.3.43, 3.6.4.10, 3.6.4.13, 3.6.3.3, 3.6.3.10, 3.6.3.24, 3.6.3.44, 3.6.3.15, 3.6.3.5, 3.6.1.3, 3.6.1.15, 3.6.4.2, 3.6.4.3, 3.6.3.42, 3.6.3.11, 3.6.3.28, 3.6.3.30, 3.6.4.1, 3.6.4.11, 3.6.3.47, 3.6.4.6, 3.6.3.36, 3.6.3.21, 3.6.3.12, 3.6.3.18, 3.6.3.26, 3.6.3.27, 3.6.3.7, 3.6.4.9, 3.6.4.7, 3.6.3.46, 3.6.3.41, 3.6.3.49
   ATP + H2O → ADP + H+ + Phosphate  (cytosol)
   Genes: rsgA [EC55989_4718]

Subsystem: Biomass and maintenance functions